A KEGG ortholog group

Pathways:
  Efferocytosis (map04148)
  ECM-receptor interaction (map04512)

Functional classification:
  KEGG Orthology (KO) > Brite Hierarchies > Protein families: signaling and cellular processes > Transporters
  KEGG Orthology (KO) > Brite Hierarchies > Protein families: signaling and cellular processes > Cell adhesion molecules
  KEGG Orthology (KO) > Brite Hierarchies > Protein families: signaling and cellular processes > CD molecules
  Transporters > Other transporters > Pores ion channels
  Cell adhesion molecules > Immunoglobulin superfamily > Other
  CD molecules > Proteins

Name of this ortholog: CD47 antigen (Rh-related antigen, integrin-associated signal transducer)
KEGG ortholog K06266
Symbol: CD47

Genes in model organisms:
  Homo sapiens (human): CD47
  Mus musculus (house mouse): Cd47
  Rattus norvegicus (rat): Cd47

Cross-references:
  TC: 1.N.1.1.1

References:
  Campbell IG et al. An ovarian tumor marker with homology to vaccinia virus contains an IgV-like region and multiple transmembrane domains. Cancer Res 52:5416-20 (1992) PMID:1394148
  Brown EJ and Frazier WA. Integrin-associated protein (CD47) and its ligands. Trends Cell Biol 11:130-5 (2001) doi:10.1016/S0962-8924(00)01906-1
  Moller AM et al. Osteoclast Fusion: Time-Lapse Reveals Involvement of CD47 and Syncytin-1 at Different Stages of Nuclearity. J Cell Physiol 232:1396-1403 (2017) doi:10.1002/jcp.25633
